arecaidine
Mus musculus, Comparative Toxicogenomics Database, MeSH C015688

Effects on cell and tissue processes:
- [bisphenol F affects heterocycle metabolic process] which results in increased abundance of arecaidine, in Liver (PMID 38685157)
